Enzyme: uhpB
Organism: Escherichia coli
Source: iPTMnet
Note: the organism is that of the substrates

Substrates (phosphorylation sites) (1):
- uhpB (sensor histidine kinase UhpB): H313 (UniProt); PMID 11053370
